Excessive reactive oxygen species production leading to mortality (2)
Adverse outcome pathway 328, AOP-Wiki. Short name: Excessive ROS leading to mortality (2)

Events in order:
1. Molecular initiating event: Increase, Reactive oxygen species [cellular level]
2. Key event: Decrease, Mitochondrial membrane potential [cellular level]
3. Key event: Oxidative phosphorylation, decreased [cellular level]
4. Key event: Decrease, Adenosine triphosphate pool [cellular level]
5. Adverse outcome: Increase, Mortality [individual level]

Causal links:
- Increase, Reactive oxygen species -> Decrease, Mitochondrial membrane potential (adjacent)
- Decrease, Mitochondrial membrane potential -> Oxidative phosphorylation, decreased (adjacent)
- Oxidative phosphorylation, decreased -> Decrease, Adenosine triphosphate pool (adjacent)
- Decrease, Adenosine triphosphate pool -> Increase, Mortality (adjacent)

Prototypical stressors: Ultraviolet B radiation

Taxa (evidence): Daphnia magna
Life stages: All life stages
Sex: Unspecific

Regulatory relevance (Increase, Mortality):
The Adverse Outcome is highly significant from a regulatory point of view. It is employed as regulatory endpoint in most studies assessing the toxicity of stressors.